Organism: Arabidopsis thaliana
Source: AGRIS AtRegNet

Activated targets (6):
- Hsp70b (AT1G16030), heat shock protein 70B: direct, Schramm et al. 2006, PMID 16649111
- ATHSP22.0 (AT4G10250), HSP20-like chaperones superfamily protein: direct, Schramm et al. 2006, PMID 16649111
- HSP18.2 (AT5G59720), heat shock protein 18.2: direct, Schramm et al. 2006, PMID 16649111
- HSP21 (AT4G27670), heat shock protein 21: direct, Schramm et al. 2006, PMID 16649111
- AT1G52560, HSP20-like chaperones superfamily protein: direct, Schramm et al. 2006, PMID 16649111
- APX2 (AT3G09640), ascorbate peroxidase 2: direct, Schramm et al. 2006, PMID 16649111

Targets with no stated sign (2):
- VND7 (AT1G71930), vascular related NAC-domain protein 7: direct, Taylor-Teeples et al. 2014, PMID 25533953
- CYP98A3 (AT2G40890), cytochrome P450, family 98, subfamily A, polypeptide 3: direct, PMID 25533953

Regulon: HSFB2A regulon
Regulator gene: AT5G62020, heat shock transcription factor B2A
